Shikimate dehydrogenase (NADP(+)) (gene AROE, UniProt A1AGH3, HMDBP12923); also called SDH

Organism: Escherichia coli APEC O1
EC: 1.1.1.25
Specific function: Involved in the biosynthesis of the chorismate, which leads to the biosynthesis of aromatic amino acids. Catalyzes the reversible NADPH linked reduction of 3-dehydroshikimate (DHSA) to yield shikimate (SA).
Domains: Shikimate_DH (PF01488), Shikimate_dh_N (PF08501), SDH_C (PF18317)

Pathways:
Biosynthesis of amino acids (map01230); Biosynthesis of secondary metabolites (map01110); chorismate biosynthesis; Phenylalanine, tyrosine and tryptophan biosynthesis (map00400)

Associated metabolites:
D-Erythrose

Gene Ontology:
Biological process: cellular amino acid biosynthetic process; aromatic amino acid family biosynthetic process; chorismate biosynthetic process; shikimate metabolic process
Molecular function: NADP binding; shikimate 3-dehydrogenase (NADP+) activity

References:
PMID 17293413